# DVU3023 regulon

Organism: Desulfomicrobium baculatum DSM 4028
Source: RegPrecise 3
Regulator type: Transcription factor
Size: 6 genes in 1 operons
Method: comparative genomics reconstruction; positions are relative to the first gene's start codon

Regulated operons:
Operon por-lldP-glcD-glcF-pta-ackA
  Sites: TGTCCGGAAAATCGGACG at -460 (score 5.2); TGTCCGGAAAAATGGACG at -323 (score 4.2); TGTCTTTTTTTTCAGACA at -189 (score 5.1)
  por (Dbac_1044): Pyruvate-flavodoxin oxidoreductase (EC 1.2.7.-)
  lldP (Dbac_1045): L-lactate permease
  glcD (Dbac_1046): Glycolate dehydrogenase (EC 1.1.99.14), subunit GlcD
  glcF (Dbac_1047): Glycolate dehydrogenase (EC 1.1.99.14), iron-sulfur subunit GlcF
  pta (Dbac_1048): Phosphate acetyltransferase (EC 2.3.1.8)
  ackA (Dbac_1049): Acetate kinase (EC 2.7.2.1)

Biological process: Lactate utilization
Effector: Lactate
Regulator family: Fis
Regulator locus tag: Dbac_1042
Regulog: DVU3023 - Desulfovibrionales
